# translocation protein SEC62
KEGG ortholog K12275
Symbol: SEC62

Pathways
- Protein export (map03060)
- Protein processing in endoplasmic reticulum (map04141)

Functional classification
- KEGG Orthology (KO) > Brite Hierarchies > Protein families: genetic information processing > Membrane trafficking
- KEGG Orthology (KO) > Brite Hierarchies > Protein families: signaling and cellular processes > Secretion system
- Membrane trafficking > Autophagy > ER-phagy > ER-phagy recepters
- Secretion system > Sec (secretion) system > Eukaryotic Sec-SRP protein

Genes in model organisms
- Homo sapiens (human): SEC62
- Mus musculus (house mouse): Sec62
- Drosophila melanogaster (fruit fly): Trp1
- Caenorhabditis elegans (nematode): C18E9.2
- Saccharomyces cerevisiae (budding yeast): SEC62
- Arabidopsis thaliana (thale cress): AT3G20920
- Rattus norvegicus (rat): Sec62
- Danio rerio (zebrafish): sec62
- Schizosaccharomyces pombe (fission yeast): sec62
- Oryza sativa japonica (Japanese rice): 4329219

Cross-references
- TC: 1.A.15.1 1.A.15.2

References
- Rapoport TA. Protein translocation across the eukaryotic endoplasmic reticulum and bacterial plasma membranes. Nature 450:663-9 (2007) doi:10.1038/nature06384
- Linxweiler M et al. Targeting cell migration and the endoplasmic reticulum stress response with calmodulin antagonists: a clinically tested small molecule phenocopy of SEC62 gene silencing in human tumor cells. BMC Cancer 13:574 (2013) doi:10.1186/1471-2407-13-574
